MNXR122648: reaction in the MetaNetX namespace

Reaction: diphosphate (MNXM11) + alizarin (MNXM3899) = dimethylallyl diphosphate (MNXM132) + 1,4-dihydroxy-2-naphthoate (MNXM552)
Not balanced or not checked.
EC numbers: 2.5.1

The same reaction in each source database:
- MetaCyc RXN-20060: prenyl diphosphate + 1,4-dihydroxy-2-naphthoate = alizarin + diphosphate
- MetaCyc RXN-9105: prenyl diphosphate + 1,4-dihydroxy-2-naphthoate => alizarin + diphosphate
- ModelSEED rxn48207: DMAPP + 1-4-Dihydroxy-2-naphthoate = PPi + Alizarin
